Organism: Bos taurus
Type: enzyme
General function: Involved in ubiquitin thiolesterase activity

## Associated metabolites
Zinc

Protein: USP3 protein (gene USP3, UniProt A6QNU1, BMDBP02353)